Type: synthetic organic

Targets:
S1P1 receptor [S1PR1] (agonist; pEC50 9.6; human; PMID 29608575)
S1P5 receptor [S1PR5] (agonist; pEC50 8.2; human; PMID 29608575)

Ligand: RP-101075